dimethyl sulfide biosynthesis from methionine

Organisms with evidence: Arabidopsis thaliana, Pseudomonas deceptionensis, Pseudomonas putida
Source: MetaCyc
The source copy stores no step order; order and directions below are inferred from shared metabolites.

Reaction steps:
1. L-methionine + H2O => methanethiol + 2-oxobutanoate + ammonium (EC 4.4.1.11; METHIONINE-GAMMA-LYASE-RXN)
   enzyme: methionine γ-lyase [Arabidopsis thaliana], encoded by AT1G64660 (At1g64660); cofactors: pyridoxal 5'-phosphate; located in cytosol
   enzyme: methionine γ-lyase [Pseudomonas deceptionensis], encoded by megL (SAMN04489800_2602); cofactors: pyridoxal 5'-phosphate
   enzyme: methionine gamma-lyase [Pseudomonas putida], encoded by mdeA (P13254)
2. S-adenosyl-L-methionine + methanethiol => S-adenosyl-L-homocysteine + dimethyl sulfide + H+ (EC 2.1.1.334; RXN-17813)
   enzyme: methanethiol S-methyltransferase [Pseudomonas deceptionensis], encoded by mddA (SAMN04489800_4417); located in membrane

Genes (4): AT1G64660, megL, mdeA, mddA

Identifier: PWY-7793
Synonyms: methanethiol methylation
Pathway class: Sulfur Compound Metabolism
Expected taxonomic range: Bacteria
Key reactions: methanethiol S-methyltransferase
